CNGA3
Organism: Homo sapiens
Protein name: Cyclic nucleotide-gated channel alpha-3

Ligands in cell-cell communication lists:
1. Cyclic AMP: listed by MEBOCOST, MetaLinksDB; metabolite channel; metabolite activation
2. Cyclic GMP: listed by MEBOCOST, MetaLinksDB; metabolite channel; metabolite activation